An enzyme

Reaction
* octanoyl-CoA + L-carnitine = CoA + L-octanoylcarnitine

Reactions in KEGG
* Octanoyl-CoA + L-Carnitine <=> CoA + L-Octanoylcarnitine (R03779)

Substrates
* octanoyl-CoA; L-carnitine

Products
* CoA; L-octanoylcarnitine

Name of this enzyme: carnitine O-octanoyltransferase
EC 2.3.1.137
Class: Transferases > Acyltransferases > Transferring groups other than aminoacyl groups
Systematic name: octanoyl-CoA:L-carnitine O-octanoyltransferase
Also called: medium-chain/long-chain carnitine acyltransferase; carnitine medium-chain acyltransferase; easily solubilized mitochondrial carnitine palmitoyltransferase; overt mitochondrial carnitine palmitoyltransferase

Comment
* Acts on a range of acyl-CoAs, with optimal activity with C6 or C8 acyl groups. cf. EC 2.3.1.7 (carnitine O-acetyltransferase) and EC 2.3.1.21 (carnitine O-palmitoyltransferase).

Orthologs
* carnitine O-octanoyltransferase (CROT, K05940): human CROT

History
* EC 2.3.1.137 created 1992

References
* Farrell SO et al. Properties of purified carnitine acyltransferases of mouse liver peroxisomes. J Biol Chem 259:13089-95 (1984) PMID:6436243
* Healy MJ et al. Enzymes of carnitine acylation. Is overt carnitine palmitoyltransferase of liver peroxisomal carnitine octanoyltransferase? Biochem J 249:231-7 (1988) PMID:3342008
* Miyazawa S et al. Purification and properties of carnitine octanoyltransferase and carnitine palmitoyltransferase from rat liver. J Biochem (Tokyo) 94:529-42 (1983) PMID:6630173
